Relations of Homo sapiens OBI1 in Comparative Toxicogenomics Database, through Pathway Commons
Gene-to-gene relations here were derived automatically, often by joining two papers through a shared chemical. They need not mean that one gene acts on the other.

OBI1 has its expression controlled by INS [PMID 28628672]; PPARA [PMID 19710929].
OBI1 is affected by 2-methylcholine [PMID 21179406]; 3-isobutyl-1-methyl-7H-xanthine [PMID 28628672]; Arsenic [PMID 25304211]; FR900359 [PMID 37730182]; Gold [PMID 25523186]; Resveratrol [PMID 23557933]; aflatoxin B1 [PMID 27153756]; aflatoxin M1 [PMID 30928695]; aristolochic acid A [PMID 33212167]; benzo[a]pyrene [PMID 27901495]; benzo[a]pyrene diol epoxide I [PMID 20382639, 26238291]; bisphenol A [PMID 28628672, 31601247]; caffeine [PMID 35688186]; cisplatin [PMID 27392435]; copper(II) sulfate [PMID 19549813]; dexamethasone [PMID 28628672]; dicrotophos [PMID 28302478]; disodium selenite [PMID 18175754]; doxorubicin [PMID 29803840]; formaldehyde [PMID 20655997]; fulvestrant [PMID 31601247]; hexadecanoic acid [PMID 28073184]; hydrogen peroxide [PMID 20044591]; indometacin [PMID 28628672]; pirinixic acid [PMID 19710929].
OBI1 is affected by temozolomide [PMID 31758290]; testosterone [PMID 33359661]; thimerosal [PMID 27188386]; valproic acid [PMID 29154799].